A pathway in Bos taurus.

Steps of the pathway:
- e- -> Ubiquinone
- Ubiquinone -> Cytochrome C
- H⁺ -> H⁺ (catalysed by (COX6B1, COX6C, MT-CO2 (COX2), COX5A, COX1, COX7A2L, COX6A1, COX7A1, COX4I1, COX7A3, COX7A2, COX7B, COX5B, COX3, COX8A (LOC783202), COX6A2, COX7C))
- H⁺ -> H⁺ + ATP
- H⁺ -> H⁺ (catalysed by (UQCR10, UQCR11, UQCRFS1, UQCRC2, UQCRH, UQCRQ, UQCRB, UQCRC1, cytb))
- H⁺ -> H⁺
- H⁺ -> H⁺ (catalysed by (NDUFB6, NDUFC1, NDUFA8, NDUFA3, NDUFV2, NDUFA6, NDUFB9, NDUFS6, NDUFA2, MT-ND4L, NDUFS5, NDUFS7, NDUFS4, NDUFB1, NDUFA9, NDUFB3, NDUFB4, ND6, ND2, NDUFAB1, ND5, NDUFA12, NDUFB7, NDUFA1, NDUFB5, NDUFS3, ND1, NDUFV1, NDUFS1, NDUFA7, ND4, NDUFC2, NDUFB2, NDUFS2, NDUFB10, NDUFA4 (COXFA4), NDUFA5, NDUFV3, NDUFA10, MT-ND3, NDUFS8, NDUFB8))
- O₂ -> H₂O (also taking part, side not shown in the drawing: Cytochrome C; catalysed by (COX6B1, COX6C, MT-CO2 (COX2), COX5A, COX1, COX7A2L, COX6A1, COX7A1, COX4I1, COX7A3, COX7A2, COX7B, COX5B, COX3, COX8A (LOC783202), COX6A2, COX7C))
- [TCA Cycle] -> NADH (dashed line)
- NADH -> NAD+ + e- (catalysed by (NDUFB6, NDUFC1, NDUFA8, NDUFA3, NDUFV2, NDUFA6, NDUFB9, NDUFS6, NDUFA2, MT-ND4L, NDUFS5, NDUFS7, NDUFS4, NDUFB1, NDUFA9, NDUFB3, NDUFB4, ND6, ND2, NDUFAB1, ND5, NDUFA12, NDUFB7, NDUFA1, NDUFB5, NDUFS3, ND1, NDUFV1, NDUFS1, NDUFA7, ND4, NDUFC2, NDUFB2, NDUFS2, NDUFB10, NDUFA4 (COXFA4), NDUFA5, NDUFV3, NDUFA10, MT-ND3, NDUFS8, NDUFB8))
- Succinate -> e-
- FAD + e- -> FADH2
- FADH2 -> FAD + e- (catalysed by (SDHB, SDHA, SDHD, SDHC))

Also drawn, without a connecting line: (SLC25A14, SLC25A27, UCP3, UCP2, UCP1); (SLC25A5, SLC25A6, SLC25A4); (COX15, COX11, SCO1, SURF1, COX17)

Gene products (103): ATP5F1A, NDUFB6, LOC132345191, SLC25A5, COX15, COX6B1, UQCR10, COX6C, ATP5MF, ATP5PO, ATP5MC2, NDUFC1, ATP5F1B, NDUFA8, UQCR11, NDUFA3, SLC25A14, NDUFV2, NDUFA6, COX2, NDUFB9, NDUFS6, UQCRFS1, NDUFA2, ND4L, ATP8, NDUFS5, COX5A, UQCRC2, COX11, ATP5PF, SDHB, COX1, COX7A2L, NDUFS7, COX6A1, SLC25A27, NDUFS4, COX7A1, COX4I1, SLC25A6, ATP5MG, NDUFB1, UCP3, UQCRH, NDUFA9, NDUFB3, ATP5MC1, NDUFB4, COX7A2, ND6, DMAC2L, SDHA, ND2, NDUFAB1, COX7B, UQCRQ, SLC25A4, UQCRB, ND5, NDUFA12, SCO1, SDHD, ATP5IF1, NDUFB7, NDUFA1, UQCRC1, NDUFB5, COX5B, ATP6, COX3, NDUFS3, LOC783202, ND1, NDUFV1, SDHC, ATP5MC3, COX6A2, SURF1, NDUFS1, NDUFA7, ND4, ATP5H, NDUFC2, NDUFB2, NDUFS2, COX7C, ATP5F1D, NDUFB10, COX17, COXFA4, NDUFA5, ATP5PB, ATP5F1E, ATP5F1C, NDUFV3, NDUFA10, UCP2, ND3, NDUFS8, NDUFB8, CYTB, UCP1

Small molecules: O₂, H⁺, ATP, Succinate, e-, FADH2, FAD, NAD+, H₂O, Cytochrome C, NADH, Ubiquinone

This is the pathway: Electron transport chain
Organism: Bos taurus. WikiPathways WP1002.
This pathway was inferred from Homo sapiens pathway WP111 (r95118)] with a 97.0% conversion rate.
Classified as: electron transport chain pathway

An electron transport chain(ETC) couples a chemical reaction between an electron donor (such as NADH) and an electron acceptor (such as O₂) to the transfer of H⁺ ions across a membrane, through a set of mediating biochemical reactions. These H⁺ ions are used to produce adenosine triphosphate (ATP), the main energy intermediate in living organisms, as they move back across the membrane. 
In mitochondria, it is the conversion of oxygen to water, NADH to NAD+ and succinate to fumarate that drives the transfer of H⁺ ions.
Source: Wikipedia

Linked pathways: TCA Cycle
Diagram labels: Complex I; Complex III; Complex IV; Complex II; Complex V ATP Synthase; NADH-Ubiquinone Oxidoreductase; Ubiquinol-Cytochrome C Reductase; Succinate-Ubiquinone Oxidoreductase; Cytochrome C Oxidase; Uncoupling Protein; C subunit; Assembly; binds ATP Synthase beta